Organism: Escherichia coli K-12 MG1655
EC: 3.5.99.-
General function: Involved in carbohydrate metabolic process
Specific function: D-galactosamine 6-phosphate + H(2)O = D- tagatose 6-phosphate + NH(3)

Metabolites
Ammonia; D-Galactosamine 6-phosphate; D-Tagatose 6-phosphate; Water

Gene Ontology
Function: catalytic activity; glucosamine-6-phosphate deaminase activity; intramolecular oxidoreductase activity; intramolecular oxidoreductase activity, interconverting aldoses and ketoses; isomerase activity
Process: alcohol metabolic process; amino sugar metabolic process; carbohydrate metabolic process; glucosamine metabolic process; metabolic process; monosaccharide metabolic process; N-acetylglucosamine metabolic process; primary metabolic process; small molecule metabolic process

References
PMID 9278503, PMID 10931310, PMID 16738553, PMID 8932697

Protein: Putative galactosamine-6-phosphate isomerase (agaI, b3141, UniProt P42912); also called Galactosamine-6-phosphate deaminase